Relations of Homo sapiens PBRM1 in Comparative Toxicogenomics Database, through Pathway Commons
This database curates links between chemicals and genes. Its gene-to-gene pairs are inferred by rule, often only because both genes are linked to the same chemical, so the cited papers may not show a direct effect.

PBRM1 has its expression controlled by CYP3A4 [PMID 33884520]; FGF2 [PMID 37664457].
PBRM1 is affected by (-)-epigallocatechin 3-gallate [PMID 22079256]; FR900359 [PMID 37730182]; Lactic Acid [PMID 30851411]; Resveratrol [PMID 23557933]; aristolochic acid A [PMID 33212167]; atrazine [PMID 22378314]; caffeine [PMID 35688186]; copper(II) sulfate [PMID 19549813]; coumarin [PMID 35688186]; cyclosporin A [PMID 20106945, 27989131]; doxorubicin [PMID 29803840]; fulvestrant [PMID 31601247]; methotrexate [PMID 24449571]; methylmercury chloride [PMID 26272509, 28001369]; ozone [PMID 35430440]; paracetamol [PMID 26690555]; potassium chromate [PMID 22079256]; quercetin [PMID 15221776]; sunitinib [PMID 31533062]; trichostatin A [PMID 28542535]; valproic acid [PMID 23179753, 25979313, 28001369, 29154799].